MNXR160139: reaction in the MetaNetX namespace

Reaction: 2-Methylbutyric acid + ATP = 2-methylbutanoyl-phosphate + ADP
Not balanced or not checked.
Compounds:
- 2-Methylbutyric acid (MNXM1093323; biggM:m2but)
- ATP (MNXM3; chebi:30616), C10H12N5O13P3, charge -4, SMILES NC1=NC=NC2=C1N=CN2[C@@H]1O[C@H](COP(=O)([O-])OP(=O)([O-])OP(=O)([O-])[O-])[C@@H](O)[C@H]1O
- 2-methylbutanoyl-phosphate (MNXM1093324; biggM:m2butp)
- ADP (MNXM40333; chebi:456216), C10H12N5O10P2, charge -3, SMILES NC1=NC=NC2=C1N=CN2[C@@H]1O[C@H](COP(=O)([O-])OP(=O)([O-])[O-])[C@@H](O)[C@H]1O

The same reaction in each source database:
- BiGG OAKGB: ATP C10H12N5O13P3 + 2-Methylbutyric acid = ADP C10H12N5O10P2 + 2-methylbutanoyl-phosphate
